A KEGG ortholog group

[Functional classification]
* KEGG Orthology (KO) > Brite Hierarchies > Protein families: genetic information processing > Ribosome biogenesis
* Ribosome biogenesis > Eukaryotic type > Pre-60S particles > Other pre-60S particles

This ortholog is nucleolar pre-ribosomal-associated protein 1.
KEGG ortholog K14861
Symbol: URB1

[Genes in model organisms]
* Homo sapiens (human): URB1
* Mus musculus (house mouse): Urb1
* Drosophila melanogaster (fruit fly): CG12499
* Caenorhabditis elegans (nematode): urb-1
* Saccharomyces cerevisiae (budding yeast): URB1
* Arabidopsis thaliana (thale cress): AT1G72270, EMB2788
* Rattus norvegicus (rat): Urb1
* Danio rerio (zebrafish): urb1
* Schizosaccharomyces pombe (fission yeast): urb1
* Oryza sativa japonica (Japanese rice): 4337062

[References]
* Mnaimneh S et al. Exploration of essential gene functions via titratable promoter alleles. Cell 118:31-44 (2004) doi:10.1016/j.cell.2004.06.013
